Reactions and enzymes of one metabolic pathway
1. chorismate = 4-hydroxybenzoate + pyruvate
   enzyme: chorismate lyase (EC 4.1.3.40) [Escherichia coli K-12 ubiC]
   note: UbiC; natural substrates
   ids: KEGG R01302; MetaCyc CHORPYRLY-RXN; SABIO-RK 1517; BRENDA BR48792
Gene names in square brackets are Swiss-Prot proteins with that EC number.

Pathway: 4-hydroxybenzoate biosynthesis II (bacteria) (MetaCyc pathway; reactions matched in BKMS-react)